TRIM71 (Homo sapiens): relations recorded in Comparative Toxicogenomics Database
Gene-to-gene relations here were derived automatically, often by joining two papers through a shared chemical. They need not mean that one gene acts on the other.

TRIM71 has its expression controlled by FGF2 [PMID 37664457].
TRIM71 is affected by Resveratrol [PMID 23557933]; benzo[a]pyrene [PMID 27901495, 30157460]; benzo[e]pyrene [PMID 30157460]; bisphenol A [PMID 31601247, 37567409]; cadmium dichloride [PMID 21457566]; caffeine [PMID 35688186]; fulvestrant [PMID 31601247]; methapyrilene [PMID 30157460]; triclosan [PMID 30510588]; urethane [PMID 28818685].